Text mining of the figure suggests these Homo sapiens genes: BRCA2, FANCD2, PSEN1, ATP8A2, APRT, MFAP1

Caption: Putative pathway for the catabolism of VFA substrates acetate (C2), propionate (C3), butyrate (C4), valerate (C5), and hexanoate (C6). Acetate and propionate are activated by conversion to their respective CoA thioesters by acyl-CoA synthetase enzymes prior to entry into central metabolism via the TCA or methylcitrate cycles. Each butyrate, valerate, and hexanoate molecule enters the β-oxidation cycle and is converted to two acetyl-CoA molecules, one acetyl-CoA molecule plus one propionyl-CoA molecule, and three acetyl-CoA molecules, respectively. The number of predicted homologs in C. necator for each enzymatic reaction is indicated below each protein name. Homolog predictions are based on Kyoto Encyclopedia of Genes and Genomes database annotations (23) and previous studies (16, 17)
Paper: Insights into genetic determinants of volatile fatty acid catabolism in Cupriavidus necator H16. Eric C. Holmes, et al. Appl Environ Microbiol. 2025 Jul;91(7). PMC12285253, F1
Pathway figure: Putative pathway for the catabolism of VFA substrates acetate (C2), propionate (C3), butyrate (C4), valerate (C5), and hexanoate (C6)
